HUB1 (SGD:S000007251)
GO-CAM causal activity model. Organism: Saccharomyces cerevisiae S288C.

Annotated activities:
- HUB1 acts in cell morphogenesis involved in conjugation with cellular fusion [mutant phenotype: PMID 11923536]
- HUB1 acts in post-translational protein modification [direct assay: PMID 11923536]
- HUB1 acts in mRNA splicing, via spliceosome [sequence orthology: PMID 15620657]
- HUB1 acts in positive regulation of RNA splicing [mutant phenotype: PMID 31666190]
- HUB1 has protein tag activity [direct assay: PMID 11923536]